Flnc: innate immunity interactions
Curated in InnateDB. Organism: Mus musculus.

Flnc physically interacts with Xirp1 (physical interaction). coimmunoprecipitation, heart, PMID 17922036